Phospholipid Metabolism in Salmonella enterica subsp. enterica serovar Typhimurium str. LT2
Subsystem of STM_v1_0, a genome-scale metabolic model of Salmonella enterica subsp. enterica serovar Typhimurium str. LT2. It holds 6 reactions.

- 14 Phosphatidylethanolamine (ditetradecanoyl, n-C14:0) + 76 Phosphatidylethanolamine (dihexadecanoyl, n-C16:0) + 4 Phosphatidylethanolamine (dihexadec-9enoyl, n-C16:1) + 2 Phosphatidylethanolamine (dioctadecanoyl, n-C18:0) + 3 Phosphatidylethanolamine (dioctadec-11-enoyl, n-C18:1) <-> 2 Membrane phosphatidylethanolamine mixture in the periplasm. Membrane phosphatidylethanolamine composition based on http://www.biomedcentral.com/1752-0509/3/38, no gene assigned. MetaNetX MNXR105296.
- 14 Phosphatidylglycerol (ditetradecanoyl, n-C14:0) + 76 Phosphatidylglycerol (dihexadecanoyl, n-C16:0) + 4 Phosphatidylglycerol (dihexadec-9-enoyl, n-C16:1) + 2 Phosphatidylglycerol (dioctadecanoyl, n-C18:0) + 3 Phosphatidylglycerol (dioctadec-11-enoyl, n-C18:1) <-> 2 Membrane phosphatidylglycerol mixture in the periplasm. Membrane phosphatidylglycerol composition based on http://www.biomedcentral.com/1752-0509/3/38, no gene assigned. MetaNetX MNXR105300.
- 14 Cardiolipin (tetratetradecanoyl, n-C14:0) + 76 Cardiolipin (tetrahexadecanoyl, n-C16:0) + 4 Cardiolipin (tetrahexadec-9-enoyl, n-C16:1) + 2 Cardiolipin (tetraoctadecanoyl, n-C18:0) + 3 Cardiolipin (tetraoctadec-11-enoyl, n-C18:1) <-> 2 Membrane cardiolipin mixture in the periplasm. Membrane cardiolipin composition based on http://www.biomedcentral.com/1752-0509/3/38, no gene assigned. MetaNetX MNXR105286.
- 14 1,2-ditetradecanoyl-sn-glycerol 3-phosphate + 76 1,2-dihexadecanoyl-sn-glycerol 3-phosphate + 4 1,2-dihexadec-9-enoyl-sn-glycerol 3-phosphate + 2 1,2-dioctadecanoyl-sn-glycerol 3-phosphate + 3 1,2-dioctadec-11-enoyl-sn-glycerol 3-phosphate <-> 2 Membrane phosphatidate mixture in the periplasm. Membrane phosphatidate composition based on http://www.biomedcentral.com/1752-0509/3/38, no gene assigned. MetaNetX MNXR105295.
- 14 Phosphatidylserine (ditetradecanoyl, n-C14:0) [cytosol] + 76 Phosphatidylserine (dihexadecanoyl, n-C16:0) [cytosol] + 4 Phosphatidylserine (dihexadec-9-enoyl, n-C16:1) [cytosol] + 2 Phosphatidylserine (dioctadecanoyl, n-C18:0) [cytosol] + 3 Phosphatidylserine (dioctadec-11-enoyl, n-C18:1) [cytosol] <-> 2 Membrane phosphatidylserine mixture [periplasm]. Membrane phosphatidylserine composition based on http://www.biomedcentral.com/1752-0509/3/38, no gene assigned. MetaNetX MNXR105301.
- 14 1,2-Diacyl-sn-glycerol (ditetradecanoyl, n-C14:0) + 76 1,2-Diacyl-sn-glycerol (dihexadecanoyl, n-C16:0) + 4 1,2-Diacyl-sn-glycerol (dihexadec-9-enoyl, n-C16:1) + 2 1,2-Diacyl-sn-glycerol (dioctadecanoyl, n-C18:0) + 3 1,2-Diacyl-sn-glycerol (dioctadec-11-enoyl, n-C18:1) <-> 2 Membrane 1,2-diacylglycerol mixture in the periplasm. Membrane 1-2-diacylglycerol composition based on http://www.biomedcentral.com/1752-0509/3/38, no gene assigned. MetaNetX MNXR94685.